SynGO synapse annotation of Cltc
Organism: Rattus norvegicus
Type: Gene Ontology causal activity model
Rationale: The authors use synaptopHlourin (synaptophysin tagged to a pH sensitive GFP) to measure the endocytosis of synaptic vesicles (SVs) into presynaptic nerve terminals in rat hippocampal cultures. Using siRNA to knockdown the annotated protein, clathrin heavy chain (CHC), the authors see reduced SV endocytosis in response to low frequency stimulation.. Experimental description: From materials and methods, "Primary cultures of rat hippocampal neurons were prepared from E18 rats and cocultured with glia".

Annotated activities:
1. activity of Cltc [RNAi, cell-based assay, genetically encoded fluorescent electrophysiology assay: PMID 16982422]
   part of: synaptic vesicle endocytosis (occurs in hippocampal formation) [PMID 16982422]

Gene products: Cltc